Regulog: BgaR - Micrococcineae
Species: Micrococcineae
Database: RegPrecise 3
Biological process: Galactosides utilization
Effector: Beta-galactosides
Regulator family: LacI
Regulator type: Transcription factor
Regulation mode: repressor
Genomes: Clavibacter michiganensis subsp. michiganensis NCPPB 382 (5 genes); Jonesia denitrificans DSM 20603 (5 genes)
Most common sites: GGGTGTTTGCGCAAACATCT, AGATGTTTGCGCAAACACCC, CGATGTTTGCGTAAACATGC, AGATGTTGACGTAAACATCG, CGATGTTTACGTCAACATCT, GCATGTTTACGCAAACATCG

Regulated gene orthologs, most conserved first:
- bgaR (Putative transcriptional regulator for beta-galactosides utilization, LacI family): 2 of 2 genomes (CMM_2696, Jden_0100)
- bgaY (Putative beta-galactoside ABC transport system, permease component 2): 2 of 2 genomes (CMM_2697, Jden_0102)
- bgaZ (Putative beta-galactoside ABC transport system, permease component 1): 2 of 2 genomes (CMM_2698, Jden_0103)
- bgaX (Putative beta-galactoside ABC transport system, periplasmic component): 2 of 2 genomes (CMM_2699, Jden_0101)
- bgaB (Beta-galactosidase (EC 3.2.1.23)): 2 of 2 genomes (CMM_2700, Jden_0104)
